Pyrroline-5-carboxylate reductase 1, mitochondrial (gene PYCR1, UniProt Q58DT4, BMDBP01024)

Organism: Bos taurus
Type: enzyme
EC: 1.5.1.2
General function: Amino acid transport and metabolism
Specific function: Housekeeping enzyme that catalyzes the last step in proline biosynthesis. Can utilize both NAD and NADP, but has higher affinity for NAD. Involved in the cellular response to oxidative stress.

Associated metabolites:
L-Proline; NADP; NAD; 1-Pyrroline-5-carboxylic acid

Pathways:
Amino-acid biosynthesis; L-proline biosynthesis; L-proline from L-glutamate 5-semialdehyde: step 1/1